FITM2, fat storage-inducing transmembrane protein 2 (Homo sapiens)

Lipid-related gene in the LIPID MAPS Proteome Database (LMP012364). Gene ID 128486. UniProt Q8N6M3.

Synonyms: Fit2; C20orf142; dJ881L22.2;
Map Location: 20q13.12
Summary: FIT2 belongs to an evolutionarily conserved family of proteins involved in fat storage (Kadereit et al., 2008 [PubMed 18160536]).[supplied by OMIM, May 2008]
Function: Plays an important role in lipid droplet accumulation. Plays a role in the regulation of cell morphology and cytoskeletal organization. {ECO:0000269 PubMed:18160536, ECO:0000269 PubMed:21834987}.
Similarity: Belongs to the FIT family
Subcellular Location: Endoplasmic reticulum membrane ; Multi-pass membrane protein
Tissue Specificity: Widely expressed
Domains: Fat storage-inducing transmembrane protein